RHEA:60688: (11R)-dihydroartemisinic aldehyde + NAD(+) + H2O = (11R)-dihydroartemisinate + NADH + 2 H(+)

Left side:
- (11R)-dihydroartemisinic aldehyde: CHEBI:64691; formula C15H24O, charge 0; SMILES CC1=C[C@H]2[C@@H](CC1)[C@H](C)CC[C@H]2[C@@H](C)C=O
- NAD(+) [NAD(1−)]: CHEBI:57540; formula C21H26N7O14P2, charge -1; SMILES NC(=O)c1ccc[n+]([C@@H]2O[C@H](COP(=O)([O-])OP(=O)([O-])OC[C@H]3O[C@@H](n4cnc5c(N)ncnc54)[C@H](O)[C@@H]3O)[C@@H](O)[C@H]2O)c1
- H2O [water]: CHEBI:15377; formula H2O, charge 0; SMILES O
Right side:
- (11R)-dihydroartemisinate [dihydroartemisinate]: CHEBI:143905; formula C15H23O2, charge -1; SMILES CC1=C[C@H]2[C@@H](CC1)[C@H](C)CC[C@H]2[C@@H](C)C(=O)[O-]
- NADH [NADH(2−)]: CHEBI:57945; formula C21H27N7O14P2, charge -2; SMILES NC(=O)C1=CN([C@@H]2O[C@H](COP(=O)([O-])OP(=O)([O-])OC[C@H]3O[C@@H](n4cnc5c(N)ncnc54)[C@H](O)[C@@H]3O)[C@@H](O)[C@H]2O)C=CC1
- 2 x H(+) [hydron]: CHEBI:15378; formula H, charge 1; SMILES [H+]
Reaction SMILES (left to right): [H][C@]12C=C(C)CC[C@@]1([H])[C@H](C)CC[C@@]2([H])[C@@H](C)C=O.NC(=O)C1=CC=C[N+]([C@@H]2O[C@H](COP(=O)([O-])OP(=O)([O-])OC[C@H]3O[C@@H](N4C=NC5=C4N=CN=C5N)[C@H](O)[C@@H]3O)[C@@H](O)[C@H]2O)=C1.[H]O[H]>>[H][C@]12C=C(C)CC[C@@]1([H])[C@H](C)CC[C@@]2([H])[C@@H](C)C(=O)[O-].NC(=O)C1=CN([C@@H]2O[C@H](COP(=O)([O-])OP(=O)([O-])OC[C@H]3O[C@@H](N4C=NC5=C4N=CN=C5N)[C@H](O)[C@@H]3O)[C@@H](O)[C@H]2O)C=CC1.[H+].[H+]
Status: approved, chemically balanced.
Gene Ontology function: GO:0004029 aldehyde dehydrogenase (NAD+) activity
Comment: Published in: Teoh K.H., Polichuk D.R., Reed D.W., Covello P.S. Molecular cloning of an aldehyde dehydrogenase implicated in artemisinin biosynthesis in Artemisia annua. Botany 87:635-642 (2009)
Specific form of: an aldehyde + NAD(+) + H2O = a carboxylate + NADH + 2 H(+) (RHEA:16185)

Enzymes curated in Swiss-Prot (1 proteins, 1 organisms):
- Artemisia annua (Sweet wormwood): ALDH1, Aldehyde dehydrogenase 1 (C5I9X1; physiological direction left-to-right; experimental)
